TADA2B (Homo sapiens): relations recorded in Comparative Toxicogenomics Database

TADA2B is affected by 17beta-estradiol [PMID 19167446]; all-trans-retinoic acid [PMID 33167477]; butanal [PMID 26079696]; folic acid [PMID 21867686, 25629700]; formaldehyde [PMID 20655997]; sunitinib [PMID 31533062]; urethane [PMID 28818685]; valproic acid [PMID 23179753, 25979313].